ZNF501: innate immunity interactions
Curated in InnateDB. Organism: Homo sapiens.

- ZNF501 interacts with ARIH1 (physical association). anti tag coimmunoprecipitation, epithelial cell, embryonic kidney cell line, PMID 26186194
- ZNF501 interacts with RAD18 (physical association). anti tag coimmunoprecipitation, epithelial cell, embryonic kidney cell line, PMID 26186194
- ZNF501 interacts with RPL26L1 (physical association). anti tag coimmunoprecipitation, epithelial cell, embryonic kidney cell line, PMID 26186194
- ZNF501 interacts with THUMPD3 (physical association). anti tag coimmunoprecipitation, epithelial cell, embryonic kidney cell line, PMID 26186194